MNXR191089: Fructoselysine phosphate deglycase

Reaction: Fructoselysine Phosphate (MNXM11605) + H2O (WATER) = D-glucose 6-phosphate (MNXM1364111) + L-lysine (MNXM1364268) + H(+) (MNXM1)
Mass and charge balanced.
Compounds:
- Fructoselysine Phosphate (MNXM11605; biggM:frulysp), C12H25N2O10P, charge 0, SMILES [NH3+]C(CCCC[NH2+]C1OC(COP(=O)([O-])O)C(O)C(O)C1O)C(=O)[O-]
- H2O (WATER; mnx:WATER), H2O, charge 0, SMILES [H]O[H]
- D-glucose 6-phosphate (MNXM1364111; chebi:61548), C6H11O9P, charge -2, SMILES O=P([O-])([O-])OC[C@H]1OC(O)[C@H](O)[C@@H](O)[C@@H]1O
- L-lysine (MNXM1364268; chebi:32551), C6H15N2O2, charge 1, SMILES [NH3+]CCCC[C@H]([NH3+])C(=O)[O-]
- H(+) (MNXM1; mnx:PROTON), H, charge 1, SMILES [H+]

The same reaction in each source database:
- BiGG FRULYSDG (Fructoselysine phosphate deglycase): D-Glucose 6-phosphate + L-Lysine = Fructoselysine Phosphate + H2O H2O
- ModelSEED rxn08530 (Fructoselysine phosphate deglycase; FRULYSDG): H2O + fructoselysine Phosphate = L-Lysine + H+ + D-glucose-6-phosphate
